1-(6-((2-(dimethylamino)ethyl)(methyl)amino)-1,3-dimethyl-1H-pyrazolo(3,4-b)pyridine-5-carbonyl)-3-(3-isopropoxyphenyl)urea
Homo sapiens, Comparative Toxicogenomics Database, MeSH C558737

Effects on cell and tissue processes:
- 1-(6-((2-(dimethylamino)ethyl)(methyl)amino)-1,3-dimethyl-1H-pyrazolo(3,4-b)pyridine-5-carbonyl)-3-(3-isopropoxyphenyl)urea affects the reaction [CCL4 protein results in increased chemotaxis], in Blood, Leukocytes, Mononuclear (PMID 21341682)
- 1-(6-((2-(dimethylamino)ethyl)(methyl)amino)-1,3-dimethyl-1H-pyrazolo(3,4-b)pyridine-5-carbonyl)-3-(3-isopropoxyphenyl)urea inhibits the reaction [CCL2 protein results in increased monocyte chemotaxis], in Monocytes, Cell Line, Tumor (PMID 21341682)
